A glycan

[Properties]
Mass: 1381.3
Composition: (Galf)1 (Glc)2 (GlcNAc)2 (LRha)1 (Man)2

This glycan is (Galf)1 (Glc)2 (GlcNAc)2 (LRha)1 (Man)2.
KEGG glycan G05937

[Cross-references]
CCSD
GlyTouCan: G18524KT
JCGGDB: JCGG-STR012040
